LDHB (Homo sapiens): relations recorded in Recon X
Pathway Commons derived these pairs by rule from the database's reactions. Any PMIDs belong to those reactions, and may not test the pair.

LDHB catalyses a step that follows the step catalysed by ABAT [PMID 4066712, 7721088, 7814412, 10407778]; ALDH1A1 [PMID 2296157, 2440048, 6487654, 11377399, 15240094, 15987839]; ALDH1A2 [PMID 2296157, 2440048, 6487654, 11377399, 15240094, 15987839]; ALDH1A3 [PMID 2296157, 2440048, 6487654, 11377399, 15240094, 15987839]; ALDH3A1 [PMID 2296157, 2440048, 6487654, 11377399, 15240094, 15987839]; ALDH3A2 [PMID 2296157, 2440048, 6487654, 11377399, 15240094, 15987839]; ALDH3B1 [PMID 2296157, 2440048, 6487654, 11377399, 15240094, 15987839]; ALDH3B2 [PMID 2296157, 2440048, 6487654, 11377399, 15240094, 15987839]; ALDH7A1 [PMID 2296157, 2440048, 6487654, 11377399, 15240094, 15987839]; ALDH9A1 [PMID 2296157, 2440048, 6487654, 11377399, 15240094, 15987839]; APRT [PMID 6014, 20958, 2440048, 4383524, 4391087, 7107625 and 6 more]; CAD [PMID 5635456, 6469715, 10347152, 14635115]; CTH [PMID 10108, 21765, 6461656, 10727430, 11276087, 15189131 and 2 more]; CYB5D1 [PMID 2440048, 11377399, 15240094, 18831974]; FASN [PMID 4066712, 4424886, 4441366, 5099217, 7814412, 8329439 and 4 more]; GOT1 [PMID 7054184, 7113743, 15189131]; GPT [PMID 1931970, 2440048, 11276087, 11377399, 11863375, 15240094]; GPT2 [PMID 2440048, 11276087, 11377399, 11863375, 15240094]; HPRT1 [PMID 6014, 20958, 2440048, 4383524, 4391087, 7107625 and 6 more]; LDHD [PMID 2440048, 11276087, 11377399, 11955284, 12127981, 15240094]; ME1 [PMID 1935931, 1993674, 1996957, 2440048, 3435492, 7757881 and 10 more]; MPST [PMID 2440048, 4828222, 11276087, 11377399, 15240094, 16107337]; NME1 [PMID 2440048, 8967971, 10585400, 11377399, 15240094]; NME1-NME2 [PMID 2440048, 8967971, 10585400, 11377399, 15240094]; NME2 [PMID 2440048, 8967971, 10585400, 11377399, 15240094].
LDHB catalyses a step that follows the step catalysed by NME3 [PMID 2440048, 8967971, 10585400, 11377399, 15240094]; NME4 [PMID 2440048, 8967971, 10585400, 11377399, 15240094]; NME5 [PMID 2440048, 8967971, 10585400, 11377399, 15240094]; NME6 [PMID 2440048, 8967971, 10585400, 11377399, 15240094]; NME7 [PMID 2440048, 8967971, 10585400, 11377399, 15240094]; OXCT1 [PMID 4066712, 7814412, 10964512, 11756565]; OXCT2 [PMID 4066712, 7814412, 10964512, 11756565]; PKLR [PMID 1896471, 1996957, 2040271, 2440048, 3126495, 3435492 and 12 more]; PKM [PMID 1854723, 1896471, 1996957, 2040271, 2440048, 3126495 and 15 more]; SDHA [PMID 4066712, 6945861, 7814412]; SDHB [PMID 4066712, 6945861, 7814412]; SDHC [PMID 4066712, 6945861, 7814412]; SDHD [PMID 4066712, 6945861, 7814412]; SDS [PMID 10108, 21765, 11276087, 12361482, 18342636]; SLC16A3 [PMID 10108, 21765, 2440048, 7835905, 8476015, 9425115 and 11 more]; SLC16A7 [PMID 10108, 21765, 2440048, 7835905, 8476015, 9425115 and 13 more]; SLC16A8 [PMID 2440048, 7835905, 8476015, 9425115, 9508842, 9649795 and 10 more]; SLC25A10 [PMID 4066712, 7814412, 14598172]; SLC7A6 [PMID 2440048, 11377399, 12739169, 15240094]; SLC7A9 [PMID 10108, 21765, 2440048, 11377399, 12739169, 15240094]; SUCLA2 [PMID 4066712, 7814412, 9765291]; SUCLG1 [PMID 4066712, 7814412, 9765291]; SUCLG2 [PMID 4066712, 7814412, 9765291]; TMEM54 [PMID 2440048, 11377399, 15240094]; UROD [PMID 4066712, 4424886, 4441366, 5099217, 7814412, 8329439 and 2 more].
LDHB catalyses a step that precedes the step catalysed by ABAT [PMID 4066712, 7721088, 7814412, 10407778]; ABCD1 [PMID 4066712, 7814412, 14598172]; APRT [PMID 6014, 20958, 2440048, 4383524, 4391087, 7107625 and 6 more]; AQP9 [PMID 2440048, 9733774, 11377399, 12096044, 15240094, 16126913]; CAD [PMID 2440048, 6469715, 10347152, 11377399, 15240094]; CYB5D1 [PMID 2440048, 11377399, 15240094, 18831974]; FASN [PMID 4066712, 4424886, 4441366, 5099217, 7814412, 8329439 and 4 more]; GOT1 [PMID 7054184, 7113743, 15189131]; GPT [PMID 2440048, 11377399, 11863375, 15240094]; GPT2 [PMID 2440048, 11377399, 11863375, 15240094]; HPRT1 [PMID 6014, 20958, 2440048, 4383524, 4391087, 7107625 and 6 more]; LDHD [PMID 2440048, 11377399, 11955284, 12127981, 15240094]; MPST [PMID 4828222, 7054184]; NME1 [PMID 1296212, 2440048, 3003500, 4762917, 4797019, 4822504 and 6 more]; NME1-NME2 [PMID 1296212, 2440048, 3003500, 4762917, 4797019, 4822504 and 6 more]; NME2 [PMID 1296212, 2440048, 3003500, 4762917, 4797019, 4822504 and 6 more]; NME3 [PMID 1296212, 2440048, 3003500, 4762917, 4797019, 4822504 and 6 more]; NME4 [PMID 1296212, 2440048, 3003500, 4762917, 4797019, 4822504 and 6 more]; NME5 [PMID 1296212, 2440048, 3003500, 4762917, 4797019, 4822504 and 6 more]; NME6 [PMID 1296212, 2440048, 3003500, 4762917, 4797019, 4822504 and 6 more]; NME7 [PMID 1296212, 2440048, 3003500, 4762917, 4797019, 4822504 and 6 more]; OXCT1 [PMID 4066712, 7814412, 10964512, 11756565]; OXCT2 [PMID 4066712, 7814412, 10964512, 11756565]; PKLR [PMID 1296212, 2440048, 3003500, 4762917, 4797019, 4822504 and 6 more]; PKM [PMID 1296212, 2440048, 3003500, 4762917, 4797019, 4822504 and 6 more].
LDHB catalyses a step that precedes the step catalysed by SDHA [PMID 4066712, 6945861, 7814412]; SDHB [PMID 4066712, 6945861, 7814412]; SDHC [PMID 4066712, 6945861, 7814412]; SDHD [PMID 4066712, 6945861, 7814412]; SLC16A3 [PMID 10108, 21765, 1996957, 2440048, 3435492, 7835905 and 18 more]; SLC16A7 [PMID 10108, 21765, 2440048, 7835905, 8476015, 9425115 and 12 more]; SLC16A8 [PMID 1996957, 2440048, 3435492, 7835905, 8476015, 9425115 and 16 more]; SLC25A10 [PMID 4066712, 7814412, 14598172]; SLC7A6 [PMID 2440048, 11377399, 12739169, 15240094]; SLC7A9 [PMID 10108, 21765, 2440048, 11377399, 12739169, 15240094]; SUCLA2 [PMID 4066712, 7814412, 9765291]; SUCLG1 [PMID 4066712, 7814412, 9765291]; SUCLG2 [PMID 4066712, 7814412, 9765291]; UROD [PMID 4066712, 4424886, 4441366, 5099217, 7814412, 8329439 and 2 more].
LDHB controls consumption of (S)-lactate [PMID 2440048, 11377399, 15240094]; 2-hydroxybutyric acid [PMID 10108, 21765]; 2-oxobutanoate [PMID 10108, 21765]; 3-Mercapto-lactic acid [PMID 7054184]; 3-hydroxypyruvate [PMID 5635456, 14635115]; 3-mercaptopyruvate [PMID 7054184]; 4-oxobutanoate [PMID 4066712, 7814412]; glyoxylate [PMID 9038835, 9604807, 9783918, 12768081]; pyruvate [PMID 1996957, 2440048, 3435492, 11276087, 11377399, 15240094 and 3 more]; succinate(2-) [PMID 4066712, 7814412].
LDHB controls production of (S)-lactate [PMID 1996957, 2440048, 3435492, 11276087, 11377399, 15240094 and 3 more]; 2-hydroxybutyric acid [PMID 10108, 21765]; 2-oxobutanoate [PMID 10108, 21765]; 3-Mercapto-lactic acid [PMID 7054184]; 3-mercaptopyruvate [PMID 7054184]; 4-oxobutanoate [PMID 4066712, 7814412]; glycerate [PMID 5635456, 14635115]; oxalate(2-) [PMID 9038835, 9604807, 9783918, 12768081]; pyruvate [PMID 2440048, 11377399, 15240094]; succinate(2-) [PMID 4066712, 7814412].
LDHB is in a complex with LDHA [PMID 14681455, 15117937, 24816116, 31146503, 33505966].